MNXR167514: reaction in the MetaNetX namespace

Reaction: 1,3-di-(9Z-octadecenoyl)-glycerol (MNXM124515) + (9Z-octadecenoyl)-sn-glycero-3-phosphocholine (MNXM145537) = 1,2-di-(9Z-octadecenoyl)-sn-glycero-3-phosphocholine (MNXM1364449) + 3-(9Z-octadecenoyl)-sn-glycerol (MNXM145734)
Not balanced or not checked.
Compounds:
- 1,3-di-(9Z-octadecenoyl)-glycerol (MNXM124515; chebi:75735), C39H72O5, charge 0, SMILES CCCCCCCC/C=C\CCCCCCCC(=O)OCC(O)COC(=O)CCCCCCC/C=C\CCCCCCCC
- (9Z-octadecenoyl)-sn-glycero-3-phosphocholine (MNXM145537; chebi:76083), C8H18NO6P*2, charge 0, SMILES [*]OC[C@H](COP(=O)([O-])OCC[N+](C)(C)C)O[*]
- 1,2-di-(9Z-octadecenoyl)-sn-glycero-3-phosphocholine (MNXM1364449; chebi:74669), C44H84NO8P, charge 0, SMILES CCCCCCCC/C=C\CCCCCCCC(=O)OC[C@H](COP(=O)([O-])OCC[N+](C)(C)C)OC(=O)CCCCCCC/C=C\CCCCCCCC
- 3-(9Z-octadecenoyl)-sn-glycerol (MNXM145734; chebi:75938), C21H40O4, charge 0, SMILES CCCCCCCC/C=C\CCCCCCCC(=O)OC[C@H](O)CO

The same reaction in each source database:
- Rhea 38743: 3-(9Z-octadecenoyl)-sn-glycerol + 1,2-di-(9Z-octadecenoyl)-sn-glycero-3-phosphocholine = 1,3-di-(9Z-octadecenoyl)-glycerol + (9Z-octadecenoyl)-sn-glycero-3-phosphocholine
